MNXR185572: reaction in the MetaNetX namespace

Reaction: UDP (MNXM1102128) + H(+) (MNXM1) + GlcA-Xyl-Rbo5Px2-GalNAc-GlucNAc-Man6P-R (MNXM744228) = UDP-alpha-D-glucuronate (MNXM1104890) + Xyl-Rbo5P-Rbo5P-GalNAc-GlucNAc-Man6P-R (MNXM744348)
Mass and charge balanced.
Compounds:
- UDP (MNXM1102128; chebi:58223), C9H11N2O12P2, charge -3, SMILES O=C1C=CN([C@@H]2O[C@H](COP(=O)([O-])OP(=O)([O-])[O-])[C@@H](O)[C@H]2O)C(=O)N1
- H(+) (MNXM1; mnx:PROTON), H, charge 1, SMILES [H+]
- GlcA-Xyl-Rbo5Px2-GalNAc-GlucNAc-Man6P-R (MNXM744228; seedM:cpd36416), C46H75N3O44P3*3, charge -4, SMILES [*][NH2+][C@H](C([*])=O)[C@H]([*])O[C@H]1O[C@H](COP(=O)([O-])[O-])[C@@H](O[C@@H]2O[C@H](CO)[C@@H](O)[C@H](O[C@@H]3O[C@H](CO)[C@H](O)[C@H](OP(=O)([O-])OC[C@@H](O)[C@@H](O)[C@@H](O)COP(=O)([O-])OC[C@@H](O[C@@H]4OC[C@@H](O[C@@H]5O[C@H](C(=O)[O-])[C@@H](O)[C@H](O)[C@H]5O)[C@H](O)[C@H]4O)[C@@H](O)[C@@H](O)CO)[C@H]3NC(C)=O)[C@H]2NC(C)=O)[C@H](O)[C@@H]1O
- UDP-alpha-D-glucuronate (MNXM1104890; chebi:58052), C15H19N2O18P2, charge -3, SMILES O=C1C=CN([C@@H]2O[C@H](COP(=O)([O-])OP(=O)([O-])O[C@H]3O[C@H](C(=O)[O-])[C@@H](O)[C@H](O)[C@H]3O)[C@@H](O)[C@H]2O)C(=O)N1
- Xyl-Rbo5P-Rbo5P-GalNAc-GlucNAc-Man6P-R (MNXM744348; seedM:cpd37073), C40H68N3O38P3*3, charge -3, SMILES [*][NH2+][C@H](C([*])=O)[C@H]([*])O[C@H]1O[C@H](COP(=O)([O-])[O-])[C@@H](O[C@@H]2O[C@H](CO)[C@@H](O)[C@H](O[C@@H]3O[C@H](CO)[C@H](O)[C@H](OP(=O)([O-])OC[C@@H](O)[C@@H](O)[C@@H](O)COP(=O)([O-])OC[C@@H](O[C@@H]4OC[C@@H](O)[C@H](O)[C@H]4O)[C@@H](O)[C@@H](O)CO)[C@H]3NC(C)=O)[C@H]2NC(C)=O)[C@H](O)[C@@H]1O

The same reaction in each source database:
- ModelSEED rxn44156: UDPglucuronate + Xyl-Rbo5P-Rbo5P-GalNAc-GlucNAc-Man6P-R = UDP + GlcA-Xyl-Rbo5Px2-GalNAc-GlucNAc-Man6P-R
